# Frontal Epilepsy, Benign, Childhood
Organism: Homo sapiens
Source: DisGeNet, disease

Members (4):
CHRNA4, CHRNB2, KCNT1, SLC4A10